Glyoxylate and dicarboxylate metabolism
Organism: Homo sapiens
Source: KEGG-PC, pathway

Members (14):
- ACAT1, ACLY, AFMID, CS, GLYCTK, GRHPR, HAO2, HYI, MCEE, MDH1, MMUT, PCCA, PGP, Q9HBB2